Organism: Chlamydia trachomatis serovar D (strain ATCC VR-885 / DSM 19411 / UW-3/Cx)

Sub-pathway: CMP-3-deoxy-D-manno-octulosonate from 3-deoxy-D-manno-octulosonate and CTP
Step 1 of 1: 3-deoxy-manno-octulosonate cytidylyltransferase, gene kdsB (CT_182), UniProt P0CD75, EC 2.7.7.38
  3-deoxy-alpha-D-manno-oct-2-ulosonate + CTP = CMP-3-deoxy-beta-D-manno-octulosonate + diphosphate [RHEA:23448]
  Location: Cytoplasm
  Function: Activates KDO (a required 8-carbon sugar) for incorporation into bacterial lipopolysaccharide in Gram-negative bacteria.
  Evidence for the pathway: by sequence model

Pathway: CMP-3-deoxy-D-manno-octulosonate biosynthesis (nucleotide-sugar biosynthesis) in Chlamydia trachomatis serovar D (strain ATCC VR-885 / DSM 19411 / UW-3/Cx).
